4-aminophenylmercuriacetate
organism not stated, Comparative Toxicogenomics Database, MeSH C010024

4-aminophenylmercuriacetate results in increased secretion of protein:
- ACE (PMID 15182369)
- MMP9 (PMID 23525277)

Interactions in context:
- N-(2(R)-2-(hydroxamidocarbonylmethyl)-4-methylpentanoyl)-L-tryptophan methylamide inhibits the reaction [4-aminophenylmercuriacetate results in increased secretion of MMP9 protein] (PMID 23525277)
